EC 6.2.1.69: L-cysteine-[L-cysteinyl-carrier protein] ligase (BRENDA)
MetaCyc pathways: anguibactin biosynthesis; apratoxin A biosynthesis; colibactin biosynthesis; curacin A biosynthesis; hectochlorin biosynthesis; leinamycin biosynthesis; pyochelin biosynthesis; thiocoraline biosynthesis

Protein:
- pchF (Q9RFM7), pchE (Q9RFM8) (pchF (Q9RFM7): isoform PchF; pchE (Q9RFM8): isoform PchE); Pseudomonas aeruginosa [Quadri 1999]

Natural substrates and products:
- the formation of cysteinyl-S-cysteinyl-carrier protein in PchE and PchF is an acylation in-cis, in which the cysteine transferase activity of each synthetase's adenylation domain loads cysteine on the cysteinyl-carrier protein domain located within the same polypeptide. No substrate: D-cysteine; Pseudomonas aeruginosa [Quadri 1999]
- (L-cysteinyl)adenylate + holo-[L-cysteinyl-carrier protein] -> AMP + L-cysteinyl-[L-cysteinyl-carrier protein]; Pseudomonas aeruginosa [Quadri 1999]
- ATP + L-cysteine + holo-[L-cysteinyl-carrier protein] -> AMP + diphosphate + L-cysteinyl-[L-cysteinyl-carrier protein]; Pseudomonas aeruginosa [Quadri 1999]
- ATP + L-cysteine -> diphosphate + (L-cysteinyl)adenylate; Pseudomonas aeruginosa [Quadri 1999]

KM:
- 0.11 mM for L-cysteine (pH 8.8, 30°C); Pseudomonas aeruginosa [Quadri 1999]
- 0.537 mM for L-cysteine (pH 8.8, 30°C); Pseudomonas aeruginosa [Quadri 1999]

kcat:
- 0.63 s-1 for L-cysteine (pH 8.8, 30°C); Pseudomonas aeruginosa [Quadri 1999]
- 6.9 s-1 for L-cysteine (pH 8.8, 30°C); Pseudomonas aeruginosa [Quadri 1999]

kcat/KM:
- 13.3 mM-1 s-1 for L-cysteine (pH 8.8, 30°C); Pseudomonas aeruginosa [Quadri 1999]
- 6.7 mM-1 s-1 for L-cysteine (pH 8.8, 30°C); Pseudomonas aeruginosa [Quadri 1999]

Function:
- physiological function (protein PchD, PchE, and PchF are involved in biogenesis of the nonribosomal peptide siderophore pyochelin. PchE and PchF activate the cysteine as adenylate. PchD, PchE, and PchF produce the tricyclic acid hydroxyphenyl-thiazolyl-thiazolinyl-carboxylic acid. The three proteins contain three adenylation domains, one specific for salicylate activation and two specific for cysteine activation, and three carrier protein domains (two in PchE and one in PchF) that undergo posttranslational priming with phosphopantetheine to enable covalent tethering of salicyl and cysteinyl moieties as acyl-S-enzyme intermediates. Two cyclization domains (Cy1 in PchE and Cy2 in PchF) create the two amide linkages in the elongating chains and the cyclodehydrations of acylcysteine moieties into thiazolinyl rings. The ninth domain, the most downstream domain in PchF, is the chain-terminating, acyl-S-enzyme thioester hydrolase that releases the hydroxyphenyl-thiazolyl-thiazolinyl-carboxylic acid-S-enzyme intermediate to the tandem bis-heterocyclic acid product); Pseudomonas aeruginosa [Quadri 1999]

Post-translational modification:
- phospholipoprotein (posttranslational modification by covalent attachment of the 4'-phosphopantetheine moiety of coenzyme A is essential for the biosynthetic competence. In PchE, possible domains for phosphopantetheinylation are an N-terminal aryl carrier protein domain and a C-terminal peptidyl carrier protein domain); Pseudomonas aeruginosa [Quadri 1999]
- phospholipoprotein (posttranslational modification by covalent attachment of the 4'-phosphopantetheine moiety of coenzyme A is essential for the biosynthetic competence. PchF has a single carrier protein domain (PCP2), and is phosphopantetheinylated with a stoichiometry of 67%); Pseudomonas aeruginosa [Quadri 1999]

Variants:
- C1606A/S1607A (thioesterase domain active site double mutant, fails to turn over, but a monocyclic hydroxyphenyl-thiazolinyl-cysteine product continues to be released from subunit PchE); Pseudomonas aeruginosa [Quadri 1999]

Cloning:
- expression in Escherichia coli; Pseudomonas aeruginosa [Quadri 1999]

Names used:
- non-ribosomal peptide synthetase; Pseudomonas aeruginosa [Quadri 1999]
- PChE; Pseudomonas aeruginosa [Quadri 1999]
- pchF; Pseudomonas aeruginosa [Quadri 1999]

References:
[Quadri 1999] Quadri, L.; Keating, T.; Patel, H.; Walsh, C. Assembly of the Pseudomonas aeruginosa nonribosomal peptide siderophore pyochelin In vitro reconstitution of aryl-4,2-bisthiazoline synthetase activity from PchD, PchE, and PchF (1999), Biochemistry, 38, 14941-14954 .